istradefylline
organism not stated, Comparative Toxicogenomics Database, MeSH C111599

Interactions in context:
- istradefylline binds to and results in decreased activity of ADORA2A protein (PMID 10739638, 12614340, 14637099)
- istradefylline binds to and results in increased activity of ADORA2A protein (PMID 10591873)
